Reaction: 3 Octadecynoyl-ACP + 4 Hexadecenoyl-ACP + 2 Octadecanoyl-ACP + 3 cis-octadec-11-enoyl-[acyl-carrier protein] + 6 Octadecatetraenoyl-ACP (n-C18:4ACP) + 50 sn-glycerol 3-phosphate + 69 O-(S-hexadecanoylpantetheine-4'-phosphoryl)-L-serine residue + 13 O-(S-tetradecanoylpantetheine-4'-phosphoryl)-L-serine residue = Phosphatidate (S. typhimurium) + 100 ACP
Not balanced or not checked.

The same reaction in each source database:
- ModelSEED: Glycerol-3-phosphate + 0.08 Hexadecenoyl-ACP + 0.04 Octadecanoyl-ACP + 0.06 Octadecynoyl-ACP + 1.38 Palmitoyl-ACP + 0.26 Myristoyl-ACPs + 0.06 cis-octadec-11-enoyl-[acyl-carrier protein] + 0.12 Octadecatetraenoyl-ACP (n-C18:4ACP) = 2 ACP + 0.02 Phosphatidate (S. typhimurium)

Names: Phosphatidic acid synthase (Salmonella); PASYN_ST4

Source identifiers: ModelSEED rxn30511
MetaNetX MNXR179243
